# Aspirin and dialuminate
KEGG drug D03960
Also called: Aspirin, aluminum glycinate and magnesium carbonate; Bufferin (TN)

[Properties]
* Component: Aspirin, Magnesium carbonate, Dihydroxyaluminum aminoacetate

[Efficacy]
* Analgesic, Anti-inflammatory, Antipyretic, Antiplatelet

[Classification]
* Anatomical Therapeutic Chemical (ATC) classification > N NERVOUS SYSTEM > N02 ANALGESICS > N02B OTHER ANALGESICS AND ANTIPYRETICS > N02BA Salicylic acid and derivatives > N02BA51 Acetylsalicylic acid, combinations excl. psycholeptics
* Therapeutic category of drugs in Japan > 3  Agents affecting metabolism > 33  Blood and body fluid agents > 339  Miscellaneous > 3399  Others

[Comment]
* dialuminate = aluminum glycinate : magnesium carbonate = 1 : 2
* Therapeutic category: 3399
* ATC code: N02BA51
* Product: D03960<JP>

[Cross-references]
* PubChem: 17397991
